Organism: Pongo abelii (Sumatran orangutan) (Pongo pygmaeus abelii)

Sub-pathway: 5-amino-1-(5-phospho-D-ribosyl)imidazole-4-carboxylate from 5-amino-1-(5-phospho-D-ribosyl)imidazole (carboxylase route)
Step 1 of 1: Bifunctional phosphoribosylaminoimidazole carboxylase/phosphoribosylaminoimidazole succinocarboxamide synthetase, gene PAICS, UniProt Q5RB59, EC 4.1.1.21, 6.3.2.6
  5-amino-1-(5-phospho-D-ribosyl)imidazole-4-carboxylate + L-aspartate + ATP => (2S)-2-[5-amino-1-(5-phospho-beta-D-ribosyl)imidazole-4-carboxamido]succinate + ADP + phosphate + 2 H(+) [RHEA:22628]
  5-amino-1-(5-phospho-beta-D-ribosyl)imidazole + CO2 => 5-amino-1-(5-phospho-D-ribosyl)imidazole-4-carboxylate + H(+) [RHEA:10792]
  Function: Bifunctional phosphoribosylaminoimidazole carboxylase and phosphoribosylaminoimidazole succinocarboxamide synthetase catalyzing two reactions of the de novo purine biosynthetic pathway.
  Evidence for the pathway: by similarity

Sub-pathway: 5-amino-1-(5-phospho-D-ribosyl)imidazole-4-carboxamide from 5-amino-1-(5-phospho-D-ribosyl)imidazole-4-carboxylate
Step 1 of 2: Bifunctional phosphoribosylaminoimidazole carboxylase/phosphoribosylaminoimidazole succinocarboxamide synthetase, gene PAICS, UniProt Q5RB59, EC 4.1.1.21, 6.3.2.6
  5-amino-1-(5-phospho-D-ribosyl)imidazole-4-carboxylate + L-aspartate + ATP => (2S)-2-[5-amino-1-(5-phospho-beta-D-ribosyl)imidazole-4-carboxamido]succinate + ADP + phosphate + 2 H(+) [RHEA:22628]
  5-amino-1-(5-phospho-beta-D-ribosyl)imidazole + CO2 => 5-amino-1-(5-phospho-D-ribosyl)imidazole-4-carboxylate + H(+) [RHEA:10792]
  Evidence for the pathway: by similarity

Sub-pathway: 5-formamido-1-(5-phospho-D-ribosyl)imidazole-4-carboxamide from 5-amino-1-(5-phospho-D-ribosyl)imidazole-4-carboxamide (10-formyl THF route)
Step 1 of 1: Bifunctional purine biosynthesis protein ATIC, gene ATIC, UniProt Q5R5C2, EC 2.1.2.3, 3.5.4.10
  (6R)-10-formyltetrahydrofolate + 5-amino-1-(5-phospho-beta-D-ribosyl)imidazole-4-carboxamide => 5-formamido-1-(5-phospho-D-ribosyl)imidazole-4-carboxamide + (6S)-5,6,7,8-tetrahydrofolate [RHEA:22192]
  10-formyldihydrofolate + 5-amino-1-(5-phospho-beta-D-ribosyl)imidazole-4-carboxamide => 5-formamido-1-(5-phospho-D-ribosyl)imidazole-4-carboxamide + 7,8-dihydrofolate [RHEA:59144]
  5-formamido-1-(5-phospho-D-ribosyl)imidazole-4-carboxamide => IMP + H2O [RHEA:18445]
  Regulation: AMP and XMP inhibit AICAR formyltransferase activity.
  Location: Cytoplasm, cytosol
  Evidence for the pathway: by similarity

Sub-pathway: IMP from 5-formamido-1-(5-phospho-D-ribosyl)imidazole-4-carboxamide
Step 1 of 1: Bifunctional purine biosynthesis protein ATIC, gene ATIC, UniProt Q5R5C2, EC 2.1.2.3, 3.5.4.10
  (6R)-10-formyltetrahydrofolate + 5-amino-1-(5-phospho-beta-D-ribosyl)imidazole-4-carboxamide => 5-formamido-1-(5-phospho-D-ribosyl)imidazole-4-carboxamide + (6S)-5,6,7,8-tetrahydrofolate [RHEA:22192]
  10-formyldihydrofolate + 5-amino-1-(5-phospho-beta-D-ribosyl)imidazole-4-carboxamide => 5-formamido-1-(5-phospho-D-ribosyl)imidazole-4-carboxamide + 7,8-dihydrofolate [RHEA:59144]
  5-formamido-1-(5-phospho-D-ribosyl)imidazole-4-carboxamide => IMP + H2O [RHEA:18445]
  Regulation: AMP and XMP inhibit AICAR formyltransferase activity.
  Location: Cytoplasm, cytosol
  Function: Bifunctional enzyme that catalyzes the last two steps of purine biosynthesis. Acts as a transformylase that incorporates a formyl group to the AMP analog AICAR (5-amino-1-(5-phospho-beta-D-ribosyl)imidazole-4-carboxamide) to produce the intermediate formyl-AICAR (FAICAR). Can use both 10-formyldihydrofolate and 10-formyltetrahydrofolate as the formyl donor in this reaction. Also catalyzes the cyclization of FAICAR to inosine monophosphate (IMP). Promotes insulin receptor/INSR autophosphorylation and is involved in INSR internalization.
  Evidence for the pathway: by similarity

Pathway: IMP biosynthesis via de novo pathway (purine metabolism) in Pongo abelii (Sumatran orangutan) (Pongo pygmaeus abelii).
